Pathway figure: Role of HX109 in prostate epithelial-macrophage crosstalk and inflammatory response of macrophages
Paper: Botanical preparation HX109 inhibits macrophage-mediated activation of prostate epithelial cells through the CCL4-STAT3 pathway: implication for the mechanism underlying HX109 suppression of prostate hyperplasia. Seonung Lim, et al. Heliyon. 2020 Jun;6(6):e04267. PMC7322056, F6
Possible Homo sapiens genes, matched automatically to the figure's text: TLR4, STAT3, CCL4

Caption: Role of HX109 in prostate epithelial-macrophage crosstalk and inflammatory response of macrophages. HX109 suppresses macrophage-mediated CCL4 expression and STAT3 phosphorylation, thereby inhibiting macrophage-mediated EMT, proliferation, and migration. HX109 also downregulates the expression of inflammatory cytokines in activated macrophages by controlling TAK1-IKK–NF–κB signaling.
